Organism: Xylella fastidiosa (strain M23)

Sub-pathway: CMP-3-deoxy-D-manno-octulosonate from 3-deoxy-D-manno-octulosonate and CTP
Step 1 of 1: 3-deoxy-manno-octulosonate cytidylyltransferase, gene kdsB (XfasM23_1421), UniProt B2I6C4, EC 2.7.7.38
  3-deoxy-alpha-D-manno-oct-2-ulosonate + CTP = CMP-3-deoxy-beta-D-manno-octulosonate + diphosphate [RHEA:23448]
  Location: Cytoplasm
  Evidence for the pathway: by sequence model

Pathway: CMP-3-deoxy-D-manno-octulosonate biosynthesis (nucleotide-sugar biosynthesis) in Xylella fastidiosa (strain M23).
